Pathway: L-proline biosynthesis
Organism: Beijerinckia indica subsp. indica (strain ATCC 9039 / DSM 1715 / NCIMB 8712)

Class: Amino-acid biosynthesis

Sub-pathway: L-glutamate 5-semialdehyde from L-glutamate
Step 2 of 2: Gamma-glutamyl phosphate reductase, gene proA (Bind_0413), UniProt B2IE42, EC 1.2.1.41
  L-glutamate 5-semialdehyde + phosphate + NADP(+) = L-glutamyl 5-phosphate + NADPH + H(+) [RHEA:19541]
  Location: Cytoplasm
  Function: Catalyzes the NADPH-dependent reduction of L-glutamate 5-phosphate into L-glutamate 5-semialdehyde and phosphate. The product spontaneously undergoes cyclization to form 1-pyrroline-5-carboxylate.
  Evidence for the pathway: by sequence model
